angelicin
Mus musculus, Comparative Toxicogenomics Database, MeSH C011659

Angelicin results in increased expression of protein:
- Cyp3a11, Slc22a1, Slc22a2, Slc22a5, Slc22a6, Slc22a8 (PMID 22173200)
- Cyp1a1, Cyp1a2 (PMID 18692084)

Angelicin results in increased expression of mRNA:
- Akt1, Mtor, Pik3r1 (PMID 37069639)
- Slc22a2, Slc2a9 (PMID 22173200)

Angelicin results in decreased expression of mRNA:
- Slc22a1, Slc22a4, Slc22a8 (PMID 22173200)

Angelicin results in increased phosphorylation of protein:
- Akt1, Mtor (PMID 37069639)

Angelicin affects the expression of mRNA:
- Abcc4 (PMID 22173200)

Angelicin results in decreased expression of protein:
- Cyp2e1 (PMID 22173200)
